Pathway figure: P5C as an Interface of Proline Interconvertible Amino Acids and Its Role in Regulation of Cell Survival and Apoptosis
Paper: P5C as an Interface of Proline Interconvertible Amino Acids and Its Role in Regulation of Cell Survival and Apoptosis. Magda Chalecka, et al. Int J Mol Sci. 2021 Nov;22(21):11763. PMC8584052, F2
Automatic matches of the figure's words to Homo sapiens gene names (unchecked): MYC, PYCR2, PYCR1, PRODH
Automatic matches of the figure's words to Mus musculus gene names (unchecked): Myc, Prot, Pycr2, Pycr1, Prodh, Pscs, Hif1a

Caption: The importance of the P5C-proline cycle in cancer metabolism. Metabolism of P5C depended on specific enzymes establish to the P5C-proline cycle. The activity of these enzymes is accompanied by transport of redox equivalents between the mitochondria and the cytosol that determine cellular processes—proliferation, survival, apoptosis, autophagy. The interconversion of P5C and proline changes the NADP+/NADPH ratio in the cell leading to regulation of phosphoribosyl pyrophosphate (PRPP) synthesis and nucleotide synthesis via pentose phosphate pathway. ATP—adenosine triphosphate, FAD—oxidized form of flavin adenine dinucleotide, FADH2—reduced form of flavin adenine dinucleotide, Glu—glutamate, GSAL—L-glutamate-γ-semialdehyde, HIF-1α—hypoxia-inducible factor 1, METC—mitochondrial electron transport chain, MYC—myelocytomatosis oncogene cellular homologue, NAD+—oxidized form of nicotinamide adenine dinucleotide, NADH—reduced form of nicotinamide adenine dinucleotide, NADP+—oxidized form of nicotinamide adenine dinucleotide phosphate, NADPH—reduced form of nicotinamide adenine dinucleotide phosphate, ORN—ornithine, oxPPP—oxidative arm of the pentose phosphate pathway, p53—tumor protein 53, P5C—Δ1-pyrroline-5-carboxylate, P5CDH—P5C dehydrogenase, P5CS—P5C synthase, PAT1—proton-coupled amino acid transporter 1, PI3K—phosphoinositide 3-kinase, PRODH/POX—proline dehydrogenase/oxidase, PROT—L-proline transporter PROT, PYCR1/2/L—P5C reductase 1/2/L, PPARγ—peroxisome proliferator-activated receptor gamma, ROS—reactive oxygen species, SIT1—sodium/imino-acid transporter 1, SNAT1/2—sodium-coupled neutral amino acid transporter 1/2, TCA cycle—tricarboxylic acid cycle, VEGF—vascular endothelial growth factor, α-KG—α-ketoglutarate, δOAT—ornithine δ-aminotransferase, G-6-P—glucose-6-phosphate, 6-PG—6-phosphogluconate, Ru-5-P—ribulose-5-phosphate, R-5-P—ribose-5-phosphate, PRPP—phosphoribosyl pyrophosphate, 1—glucose-6-phosphate dehydrogenase (G6PDH), 2—6-phosphogluconate dehydrogenase (6PGD). Created with BioRender.com (accessed on 26 October 2021).
